Agmatine biosynthesis in Shewanella putrefaciens (strain CN-32 / ATCC BAA-453)

Class: Amine and polyamine biosynthesis

Sub-pathway: agmatine from L-arginine
Step 1 of 1: Biosynthetic arginine decarboxylase, gene speA (Sputcn32_1647), UniProt A4Y5Y9, EC 4.1.1.19
  L-arginine + H(+) = agmatine + CO2 [RHEA:17641]
  Cofactors: Mg(2+), pyridoxal 5'-phosphate
  Function: Catalyzes the biosynthesis of agmatine from arginine.
  Evidence for the pathway: by sequence model
